alpha-D-Tyv-(1->3)-beta-D-Man-(1->4)-alpha-L-Rha-(1->3)-alpha-D-Gal-PP-Und (cpd47353) in ModelSEED biochemistry

formula C79H130O24P2, charge -2, mass 1525.829; SMILES CC(C)=CCC/C(C)=C/CC/C(C)=C/CC/C(C)=C\CC/C(C)=C\CC/C(C)=C\CC/C(C)=C\CC/C(C)=C\CC/C(C)=C\CC/C(C)=C\CC/C(C)=C\COP(=O)([O-])OP(=O)([O-])O[C@H]1O[C@H](CO)[C@H](O)[C@H](O[C@@H]2O[C@@H](C)[C@H](O[C@@H]3O[C@H](CO)[C@@H](O)[C@H](O[C@H]4O[C@H](C)[C@@H](O)C[C@@H]4O)[C@@H]3O)[C@@H](O)[C@H]2O)[C@H]1O; InChIKey PTVYOHQZLXNCIG-MBELGLHDSA-L

MetaCyc CPD-23738

Formed in:
- CDPtyvelose + beta-D-Man-(1->4)-alpha-L-Rha-(1->3)-alpha-D-Gal-diphospho-di-trans,octa-cis-undecaprenol <=> H+ + CDP + alpha-D-Tyv-(1->3)-beta-D-Man-(1->4)-alpha-L-Rha-(1->3)-alpha-D-Gal-PP-Und (rxn59034)
- H+ [outside] + alpha-D-Tyv-(1->3)-beta-D-Man-(1->4)-alpha-L-Rha-(1->3)-alpha-D-Gal-PP-Und [inside] <=> H+ [inside] + alpha-D-Tyv-(1->3)-beta-D-Man-(1->4)-alpha-L-Rha-(1->3)-alpha-D-Gal-PP-Und [outside] (rxn59277)
Consumed in:
- 2 alpha-D-Tyv-(1->3)-alpha-D-Man-(1->4)-alpha-L-Rha-(1->3)-alpha-D-Gal-di-trans,octa-cis-undecaprenyl diphosphate + alpha-D-Tyv-(1->3)-beta-D-Man-(1->4)-alpha-L-Rha-(1->3)-alpha-D-Gal-PP-Und <=> 2 H+ + 2 Bactoprenyl diphosphate + Salmonella enterica serotype O:9,O:46,O:27 O antigen (rxn57247)
- 2 alpha-D-Tyv-(1->3)-beta-D-Man-(1->4)-alpha-L-Rha-(1->3)-alpha-D-Gal-PP-Und <=> H+ + Bactoprenyl diphosphate + Salmonella enterica serotype O:9,46 O antigen (rxn60194)